VPS52 (Homo sapiens): relations recorded in Comparative Toxicogenomics Database
Pathway Commons computed the links between genes from records about chemicals. Many just mean that two genes share a chemical or a treatment in the cited papers.

VPS52 has its expression controlled by INS [PMID 28628672]; NOG [PMID 27188386].
VPS52 is affected by 2,2',4,4'-Tetrabromodiphenyl ether [PMID 31675489]; 2,4-dibromophenyl 2,4,6-tribromophenyl ether [PMID 31675489]; 3,3',5,5'-tetrabromobisphenol A [PMID 31675489]; 3-isobutyl-1-methyl-7H-xanthine [PMID 28628672]; 5-fluorouracil [PMID 16709241]; Aflatoxin B2 alpha [PMID 30157460]; Arsenic [PMID 25304211]; acrylamide [PMID 32763439]; all-trans-retinoic acid [PMID 33167477]; benzo[a]pyrene [PMID 27901495, 30157460]; benzo[e]pyrene [PMID 30157460]; bisphenol A [PMID 31675489, 33670352]; bisphenol F [PMID 28628672]; butanal [PMID 26079696]; copper(II) sulfate [PMID 19549813]; cyclosporin A [PMID 20106945]; dexamethasone [PMID 28628672]; dicrotophos [PMID 28302478]; dorsomorphin [PMID 27188386]; indometacin [PMID 28628672]; ivermectin [PMID 32959892]; methapyrilene [PMID 30157460]; paracetamol [PMID 29067470, 33387578]; urethane [PMID 28818685]; valproic acid [PMID 17963808, 23179753, 25979313, 26272509, 27188386, 28001369 and 1 more].
VPS52 is affected by vorinostat [PMID 27188386].